Regulon: YdfF regulon
Species: Bacillus subtilis subsp. subtilis str. 168
Database: RegPrecise 3
Regulator family: ArsR
Regulator locus tag: BSU05390
Regulog: YdfF - Bacillales
Regulator type: Transcription factor
Regulation mode: repressor
Size: 2 genes in 2 operons
Method: comparative genomics reconstruction; positions are relative to the first gene's start codon

Regulated operons:
Operon ydfE
  Site: TTCGATGATAGTTGAA at -66 (score 5.7)
  ydfE (BSU05380): Putative flavoprotein
Operon ydfF
  Site: TTCAACTATCATCGAA at -39 (score 5.7)
  ydfF (BSU05390): Transcriptional regulator, ArsR family
